lanthionine
Homo sapiens, Comparative Toxicogenomics Database, MeSH C001520

Interactions in context:
- KYAT1 protein results in increased amination of lanthionine (PMID 22093698)
